Compound: 6-Chloro-1,3,5-triazine-2,4(1H,3H)-dione
KEGG compound C08736
Also called: 2-Chloro-4,6-dihydroxy-1,3,5-triazine

Properties:
Formula: C3H2ClN3O2
Exact mass: 146.9836
Mol weight: 147.5199

Cross-references:
CAS: 69125-10-6
PubChem: 10929
ChEBI: 1040
NIKKAJI: J313.838K
